Text mining of the figure suggests these Homo sapiens genes: HMGB1, IL33, TRADD, MLKL, FADD, RIPK3, TLR4, TLR3

Caption: Necroptosis molecular pathway. Necroptotic cell death can be triggered by numerous factors, including death receptors, TLRs, and intracellular receptors. The ligation of TNF to its receptor (TNFR1) recruits TNFR type 1-associated via death domain (TRADD) and RIPK1 via their death domain (DD) (pink ellipse). TRADD recruits TNF receptor associated factor 2 (TRAF2) and cellular inhibitors of apoptosis (cIAPs) to collectively form complex I, together with the linear ubiquitin chain assembly complex (LUBAC). In complex I, RIPK1 is ubiquitylated to induce nuclear factor kappa-light-chain enhancer of activated B cells (NF-kB) nuclear translocation and signaling. This signaling results in the expression of inflammatory cytokines and pro-survival proteins, such as c-FLIP. When complex I activity is impaired, or following TNFR1 endocytosis, the assembly of a RIPK1/caspase-8/FADD/c-FLIP cytosolic complex, complex II, can occur. Caspase-8, in complex with c-FLIP, cleaves and inactivates RIPK1 and RIPK3. When caspase-8 activity is blocked, phosphorylation and oligomerization of RIPK3 leads to necroptosis by inducing phosphorylation of MLKL followed by its translocation to the cell membrane. The cellular contents released from necroptotic cells can serve as DAMPs to further induce inflammation. Similarly, when caspase-8 activity is blocked, necroptosis can also be induced by interferons (IFNs) (green ellipse), TLRs (blue ellipse), and DNA-dependent activator of IFN-regulatory factors (DAI) (purple ellipse). IFNs stimulate Janus kinase (JAK)-signal transducer and activator of transcription (STAT) signaling upon ligation of IFN receptors (IFNRs) resulting in RIPK1 and/or RIPK3 activation. TLRs can recruit RIPK3 via TIR-domain-containing adaptor-inducing interferon- β (TRIF) upon ligation by lipopolysaccharides (LPS) (for TLR4) or dsRNA (for TLR3). DAI directly interacts with RIPK3 via a RHIM-RHIM interaction upon sensing of dsDNA
Paper: Flipping the dogma – phosphatidylserine in non-apoptotic cell death. Inbar Shlomovitz, et al. Cell Commun Signal. 2019;17:139. PMC6819419, F1
Pathway figure: Necroptosis molecular pathway
